Subunit: CYTH3
Organism: Homo sapiens

Complexes listed under this subunit:
1. CYTH3, ARF6 [PDB; PDB:4kax]
2. CYTH3 x2 [PDB; PDB:6u3g, PDB:6u3e]
3. GRASP-GRP1 complex: CYTH3, TAMALIN [CORUM, Compleat; PMID 10828067]